Ortholog: GPI mannosyltransferase 2 subunit PGA1
KEGG ortholog K27880
Symbol: PGA1

Reactions catalysed:
G00146 + Dolichyl phosphate D-mannose <=> G13128 + Dolichyl phosphate (R12350)

Pathways:
Glycosylphosphatidylinositol (GPI)-anchor biosynthesis (map00563)
Metabolic pathways (map01100)

Genes in model organisms:
Saccharomyces cerevisiae (budding yeast): PGA1
Schizosaccharomyces pombe (fission yeast): pga1

References:
Sato K et al. Pga1 is an essential component of Glycosylphosphatidylinositol-mannosyltransferase II of Saccharomyces cerevisiae. Mol Biol Cell 18:3472-85 (2007) PMID:17615295
